One subsystem of OptFlux repository model iCyh755, a genome-scale metabolic model of an organism that the file does not name: 3 reactions and 3 genes.
The model file names no subsystems; reactions are grouped by the subsystem or pathway that their identifiers have in BiGG, VMH, KEGG or MetaCyc, so a group may be only a fragment of its pathway.

1. L-Glutamate racemase, EC 5.1.1.3
   L-Glutamate <=> D-Glutamate  (cytosol)
   Genes: Cyan8802_0603

2. UDP-N-acetylmuramoyl-L-alanine:D-glutamate ligase(ADP-forming), EC 6.3.2.9
   ATP + D-Glutamate + UDP-N-acetylmuramoyl-L-alanine => H+ + ADP + Phosphate + UDP-N-acetylmuramoyl-L-alanyl-D-glutamate  (cytosol)
   Genes: Cyan8802_3818

3. UDP-N-acetylmuramate:L-alanine ligase (ADP-forming), EC 6.3.2.8
   L-Alanine + ATP + UDP-MurNAc => H+ + ADP + Phosphate + UDP-N-acetylmuramoyl-L-alanine  (cytosol)
   Genes: Cyan8802_3550

Genes: Cyan8802_0603, Cyan8802_3818, Cyan8802_3550

Subsystem: D-Glutamine and D-glutamate metabolism